3-oxo-(9Z)-hexadecenoyl-CoA (cpd32678) in ModelSEED biochemistry

formula C37H58N7O18P3S, charge -4, mass 1013.883; SMILES CCCCCC/C=C\CCCCCC(=O)CC(=O)SCCNC(=O)CCNC(=O)[C@H](O)C(C)(C)COP(=O)([O-])OP(=O)([O-])OC[C@H]1O[C@@H](n2cnc3c(N)ncnc32)[C@H](O)[C@@H]1OP(=O)([O-])[O-]; InChIKey JDNARGYWMLYADA-MDMKAECGSA-J

Synonyms: 3-oxo-16:1-delta9-CoA; 3-oxo-9-cis-hexadecenoyl-CoA

MetaCyc CPD-19158

Formed in:
- Acetyl-CoA + (7Z)-tetradec-7-enoyl-CoA <=> CoA + 3-oxo-(9Z)-hexadecenoyl-CoA (rxn47333)
Consumed in:
- NADH + H+ + 3-oxo-(9Z)-hexadecenoyl-CoA <=> NAD + (S)-3-hydroxy-(9Z)-hexadecenoyl-CoA (rxn40898)